D-ribose 5-phosphate biosynthesis in Methanocella arvoryzae (strain DSM 22066 / NBRC 105507 / MRE50)

Class: Carbohydrate biosynthesis

Member: Bifunctional enzyme Fae/Hps, gene fae-hps (UNCMA_20390), UniProt Q0W644, EC 4.2.1.147, 4.1.2.43
  5,6,7,8-tetrahydromethanopterin + formaldehyde = 5,10-methylenetetrahydromethanopterin + H2O [RHEA:24678]
  D-ribulose 5-phosphate + formaldehyde = D-arabino-hex-3-ulose 6-phosphate [RHEA:25201]
  Evidence for the pathway: by sequence model
